Organism: Rattus norvegicus
Source: CORUM 5.0

Subunits:
- Oprd1
- Oprm1

Complex: Oprd1-Oprm1 complex